Kif5a (MGI:MGI:109564)
GO-CAM causal activity model. Organism: Mus musculus.

Annotated activities:
- Kif5a has microtubule binding [direct assay: PMID 17360631]
- Kif5a has microtubule motor activity [author statement supported by traceable reference: PMID 10964943]
- Kif5a has protein binding; input Kif5c [physical interaction: PMID 10964943]
Other statements:
- Kif5a (located in ciliary rootlet) [direct assay: PMID 16018997]
- Kif5a (located in cytoplasm) [direct assay: PMID 16018997]
- Kif5a (located in neuron projection) [direct assay: PMID 17360631]
- Kif5a (located in neuronal cell body) [direct assay: PMID 17360631]
- Kif5a (part of kinesin complex) [author statement supported by traceable reference: PMID 10964943]